# CNTN signalling
Organism: Mus musculus
Source: CellChatDB v2

Ligand -> receptor pairs (+ joins subunits):
- Nfasc -> Cntn1+Cntnap1 (cell-cell contact; KEGG: mmu04514)
- Cntn2 -> Cntn2+Cntnap2 (cell-cell contact; KEGG: mmu04514)
- Cntn2 -> L1cam (cell-cell contact; KEGG: mmu04514)
- Cntn2 -> Cntn2 (cell-cell contact; KEGG: mmu04514)
- Cntn1 -> Nrcam (cell-cell contact; KEGG: mmu04514)
- Cntn1 -> Notch1 (cell-cell contact; PMID 14567914)
- Cntn1 -> Notch2 (cell-cell contact; PMID 14567914, 33957164)

Ligand-side genes: Cntn1 (Contactin-1); Cntn2 (Contactin-2); Nfasc (Neurofascin)
Receptor genes: Cntn1 (Contactin-1); Cntn2 (Contactin-2); Cntnap1 (Contactin-associated protein 1); Cntnap2 (Contactin-associated protein-like 2); L1cam (Neural cell adhesion molecule L1); Notch1 (Neurogenic locus notch homolog protein 1); Notch2 (Neurogenic locus notch homolog protein 2); Nrcam (Neuronal cell adhesion molecule)